Organism: Homo sapiens
Source: DisGeNet, disease

Members (4):
- FOLR1, GLUL, NDUFAF2, SCO2

Category: Brain Diseases, Metabolic, Inherited